Candidate Homo sapiens genes, from OCR of the figure and alias matching: FTO, PC, CETP, MTOR

Caption: Left: PC lipid levels were increased in the rs9939609 risk allele group. Increased PC levels dependent on the FTO variant rs9939609 might promote T2D and obesity via fat accumulation in body and by inflammation caused by ApoB-induced LDL augmentation in the blood. Right: Valine levels were also increased in the rs9939609 risk allele group. Increased valine levels induce activation of the mTOR/S6K1 kinase pathway and phosphorylation of several serine residues in IRS-1, contributing to insulin resistance. In addition, increased valine catabolic flux may contribute to increased gluconeogenesis and glucose intolerance via glutamate transamination to alanine.
Paper: Association of Metabolites with Obesity and Type 2 Diabetes Based on FTO Genotype. Yeon-Jung Kim, et al. PLoS One. 2016;11(6):e0156612. PMC4889059, Fig 2
Pathway figure: Association of Metabolites with Obesity and Type 2 Diabetes Based on FTO Genotype
